(4'R)-11'-hydroxy-10'-methoxy-5'-azaspiro[cyclohexane-1,2'-tricyclo[6.3.1.04,12]dodecane]-'(12'),2,5,8',10'-pentaen-4-one (cpd35016) in ModelSEED biochemistry

formula C17H18NO3, charge 1, mass 283.326; SMILES COc1cc2c3c(c1O)C1(C=CC(=O)C=C1)C[C@H]3[NH2+]CC2; InChIKey LCAZZISCNMBVKG-GFCCVEGCSA-O

MetaCyc CPD-20728

Formed in:
- NADP + Coclaurine <=> NADPH + H+ + (4'R)-11'-hydroxy-10'-methoxy-5'-azaspiro[cyclohexane-1,2'-tricyclo[6.3.1.04,12]dodecane]-'(12'),2,5,8',10'-pentaen-4-one (rxn41679)
- NADP + Machiline <=> NADPH + H+ + (4'R)-11'-hydroxy-10'-methoxy-5'-azaspiro[cyclohexane-1,2'-tricyclo[6.3.1.04,12]dodecane]-'(12'),2,5,8',10'-pentaen-4-one (rxn59411)
Consumed in:
- O2 + H+ + NADH-P-OR-NOP + (4'R)-11'-hydroxy-10'-methoxy-5'-azaspiro[cyclohexane-1,2'-tricyclo[6.3.1.04,12]dodecane]-'(12'),2,5,8',10'-pentaen-4-one <=> H2O + Formaldehyde + NAD-P-OR-NOP + (4'R)-10',11'-dihydroxy-5'-azaspiro[cyclohexane-1,2'-tricyclo[6.3.1.04,12]dodecane]-'(12'),2,5,8',10'-pentaen-4-one (rxn46347)